# F420-non-reducing hydrogenase large subunit
KEGG ortholog K14126
Symbol: mvhA, vhuA, vhcA
EC: 1.12.99.-, 1.8.98.5

## Reactions catalysed
- 2 Reduced ferredoxin + 2 H+ <=> Hydrogen + 2 Oxidized ferredoxin (R00019)
- Coenzyme B + Coenzyme M + 2 Reduced ferredoxin + 2 H+ <=> Coenzyme M 7-mercaptoheptanoylthreonine-phosphate heterodisulfide + 2 Oxidized ferredoxin + 2 Hydrogen (R11943)

## Pathways
- Methane metabolism (map00680)
- Metabolic pathways (map01100)
- Microbial metabolism in diverse environments (map01120)
- Carbon metabolism (map01200)

## Modules
- Methanogenesis, methanol => methane (M00356)
- Methanogenesis, acetate => methane (M00357)
- Methanogenesis, methylamine/dimethylamine/trimethylamine => methane (M00563)
- Methanogenesis, CO2 => methane (M00567)

## Functional classification
- Enzymes > 1. Oxidoreductases > 1.8  Acting on a sulfur group of donors > 1.8.98  With other, known, physiological acceptors > 1.8.98.5  H2:CoB-CoM heterodisulfide,ferredoxin reductase

## Cross-references
- COG: COG3259

## References
- Stojanowic A et al. Physiological role of the F420-non-reducing hydrogenase (Mvh) from Methanothermobacter marburgensis. Arch Microbiol 180:194-203 (2003) doi:10.1007/s00203-003-0577-9
